Regulon: fatR regulon
Organism: Bacillus subtilis 168
Source: SubtiWiki
transcriptional repressor of the fatR-yrhJ operon (TetR family)
Function: unknown
Locus: BSU_27170

Repressed targets (2):
Operon fatR-yrhJ
  - fatR (BSU_27170), transcriptional repressor of the fatR-yrhJ operon (TetR family)
  - yrhJ (BSU_27160), NADPH-cytochrome P450 reductase
